Several pathways downstream from fructose metabolism
Fructose in the kidney: from physiology to pathology. Takahiko Nakagawa, et al. Kidney Res Clin Pract. 2021 Dec;40(4):527-541. PMC8685370, F4

Fructose is initially metabolized to fructose 1-phosphate by fructokinase, which rapidly sequesters phosphate, consequently activating adenosine monophosphate (AMP) deaminase to cleave AMP to inosine monophosphate (IMP). Sequential enzymatic activation metabolizes IMP and eventually produces uric acid. Uric acid subsequently inhibits aconitase in the tricarboxylic acid (TCA) cycle to suppress mitochondrial respiration. Glycolysis is preferentially activated, and several metabolites are fed into several side pathways, including the pentose phosphate pathway (PPP) and hexosamine pathway (HXP), which aberrantly activate energy production, synthesis of biosynthetic precursors, and redox homeostasis.ADP, adenosine diphosphate; AldoB, aldorase B; ATP, adenosine triphosphate; DHAP, dihydroxyacetone phosphate; E4P, erythrose 4-phosphate; F1,6P, fructose 1,6-biphosphate; FK, fructokinase; Fru1P, fructose 1-phosphate; Fru6P, fructose 6-phosphate; G3P, glyceraldehyde 3-phosphate; GA, glyceraraldehyde; Glc6P, glucose 6-phosphate; GSH, glutathione; GSSH, glutathione-S-S-glutathione; NADP+, nicotinamide adenine dinucleotide phosphate; NonOx, non-oxidative; Ox, oxidative; R5P, ribose 5-phosphate; Ru5P, ribulose 5-phosphate; S7P, sedoheptulose 7-phosphate; TKT, transketolase; X5P, xylulose 5-phosphate; 6PG, 6-phosphogluconate.

Text mining of the figure suggests these Mus musculus genes: Tkt, Fk, Aldob
